1,2-diheptanoyl-sn-glycero-3-phosphocholine (cpd37819) in ModelSEED biochemistry

formula C22H44NO8P, charge 0; SMILES CCCCCCC(=O)OC[C@H](COP(=O)([O-])OCC[N+](C)(C)C)OC(=O)CCCCCC; InChIKey RBFSPQDASPEAID-HXUWFJFHSA-N

Synonyms: (2R)-2,3-bis(heptanoyloxy)propyl 2-(trimethylazaniumyl)ethyl phosphate; Diheptanoyllecithin; L-alpha-Diheptanoyllecithin; L-alpha-Diheptanoylphosphatidylcholine; PC(7:0/7:0); alpha-L-Diheptanoylphosphatidylcholine; phosphatidylcholine (7:0/7:0)

ChEBI 138195

Consumed in:
- 1,2-dihexanoyl-sn-glycero-3-phosphocholine + 1,2-diheptanoyl-sn-glycero-3-phosphocholine <=> 1-hexanoyl-2-heptanoyl-sn-glycero-3-phosphocholine + 1-heptanoyl-2-hexanoyl-sn-glycero-3-phosphocholine (rxn53711)
- 1,2-dihexadecanoyl-sn-glycero-3-phosphocholine + 1,2-diheptanoyl-sn-glycero-3-phosphocholine <=> 1-hexadecanoyl-2-heptanoyl-sn-glycero-3-phosphocholine + 1-heptanoyl-2-hexadecanoyl-sn-glycero-3-phosphocholine (rxn53712)
- 1,2-diheptanoyl-sn-glycero-3-phosphocholine + 1,2-dihexanoyl-sn-glycero-3-phosphoethanolamine <=> 1-hexanoyl-2-heptanoyl-sn-glycero-3-phosphocholine + 1-heptanoyl-2-hexanoyl-sn-glycero-3-phosphoethanolamine (rxn53713)
- 1,2-diheptanoyl-sn-glycero-3-phosphocholine + all-trans-retinol--[retinol-binding protein] <=> 2-heptanoyl-sn-glycero-3-phosphocholine + all-trans-retinyl heptanoate + apo--[retinol-binding protein] (rxn53870)